Reaction: ITP (MNXM1103428) + (2R)-3-phosphoglycerate (MNXM727604) = IDP (MNXM1104559) + (2R)-3-phospho-glyceroyl phosphate (MNXM1364464)
Mass and charge balanced.
Compounds:
- ITP (MNXM1103428; chebi:61402), C10H11N4O14P3, charge -4, SMILES O=C1NC=NC2=C1N=CN2[C@@H]1O[C@H](COP(=O)([O-])OP(=O)([O-])OP(=O)([O-])[O-])[C@@H](O)[C@H]1O
- (2R)-3-phosphoglycerate (MNXM727604; chebi:58272), C3H4O7P, charge -3, SMILES O=C([O-])[C@H](O)COP(=O)([O-])[O-]
- IDP (MNXM1104559; chebi:58280), C10H11N4O11P2, charge -3, SMILES O=C1NC=NC2=C1N=CN2[C@@H]1O[C@H](COP(=O)([O-])OP(=O)([O-])[O-])[C@@H](O)[C@H]1O
- (2R)-3-phospho-glyceroyl phosphate (MNXM1364464; chebi:57604), C3H4O10P2, charge -4, SMILES O=C(OP(=O)([O-])[O-])[C@H](O)COP(=O)([O-])[O-]

The same reaction in each source database:
- SABIO-RK: ITP + 3-Phospho-D-glycerate = IDP + 3-Phospho-D-glyceroyl phosphate

Names: phosphoglycerate kinase
EC numbers: 2.7.2.3 (phosphoglycerate kinase)
Source identifiers: SABIO-RK 10302
MetaNetX MNXR191816
